An enzyme

Reaction
  Hydrolysis of proteins, including elastin. Preferential cleavage Val! > Ala!

This enzyme is leukocyte elastase.
EC 3.4.21.37
Class: Hydrolases > Acting on peptide bonds (peptidases) > Serine endopeptidases
Also called: lysosomal elastase; neutrophil elastase; polymorphonuclear leukocyte elastase; elastase; elaszym; serine elastase; granulocyte elastase

Comment
  Differs from pancreatic elastase in specificity on synthetic substrates and in inhibitor sensitivity. In peptidase family S1 (trypsin family). Formerly included in EC 3.4.21.11

Orthologs
  leukocyte elastase (ELANE, K01327): human ELANE

History
  EC 3.4.21.37 created 1981 (EC 3.4.4.7 created 1961, transferred 1972 to EC 3.4.21.11 created 1972, part incorporated 1984)

References
  Barrett AJ. Leukocyte elastase. Methods Enzymol 80 Pt C:581-8 (1981) PMID:7043201
  Harper JW et al. Active site mapping of the serine proteases human leukocyte elastase, cathepsin G, porcine pancreatic elastase, rat mast cell proteases I and II. Bovine chymotrypsin A alpha, and Staphylococcus aureus protease V-8 using tripeptide thiobenzyl ester substrates. Biochemistry 23:2995-3002 (1984) PMID:6380580
  Stein RL et al. Catalysis by human leukocyte elastase: mechanistic insights into specificity requirements. Biochemistry 26:1301-5 (1987) PMID:3646070
  Bode W et al. Human leukocyte and porcine pancreatic elastase: X-ray crystal structures, mechanism, substrate specificity, and mechanism-based inhibitors. Biochemistry 28:1951-63 (1989) PMID:2655701
